Reaction: phosphonatoenolpyruvate (CHEBI:58702) + UDP-N-acetyl-alpha-D-glucosamine(2-) (CHEBI:57705) => hydrogenphosphate (CHEBI:43474) + UDP-N-acetyl-3-O-(1-carboxylatovinyl)-alpha-D-glucosamine(3-) (CHEBI:68483)

Mechanism proposal 1 (rating 3 of 3): Conserved residue Asp305 deprotonates the 3-OH of UDP-N-acetyl-D-glucosamine, activating the oxygen towards nucleophilic attack at the carbonyl group of phosphoenolpyruvate with concomitant deprotonation of Cys115. in the second step, the anionic sulphur deprotonates the methyl group, reforming the alkene with elimination of phosphate. The active site is regenerated for the next round of catalysis by deprotonation of Asp305 by the departing phosphate.
Step 1. Glu305 deprotonates the attacking hydroxyl, activating it towards nucleophilic addition at the phosphoenolpyruvate double bond, with concomitant deprotonation of Cys115, forming a quaternary centre intermediate.
Step 2. The anionic Cys115 deprotonates the methyl group, initiating the elimination of phosphate and formation of the carboxy-vinyl glucosamine. The proton transfer from Asp305 to the departing phosphate is inferred.
Chemical components: bimolecular nucleophilic addition, inferred reaction step, native state of enzyme regenerated, bimolecular elimination, overall reactant used, intermediate formation, proton transfer
References: (PMID:9485407); (PMID:8075064); (PMID:13129913); (PMID:11327813); (PMID:9890910); (PMID:8805592); (PMID:11027147); (PMID:15531591)

Mechanism proposal 2 (rating 2 of 3): Cys115 is responsible for both the binding of PEP and fosfomycin. This active cysteine residue is located in a solvent accessible highly flexible loop. The region around Cys 115 is a large flexible loop which has been postulated to undergo substantial structural changes upon catalysis. It is postulated that the binding of the first substrate - UDPGlcNAc, takes place at the cleft between the two domains, resulting in a large conformational change (mediated by the hinge region), thus allowing the movement of the active Cys 115 residue towards the the cleft. The enolpyruvyl transfer occurs through an addition-elimination mechanism that proceeds through a tetrahedral ketal intermediate.
Step 1. A base, possibly Lys22, deprotonates Cys115 which initiates a nucleophilic attack on PEP which deprotonates a general acid, possible Arg397.
Step 2. Asp305 deprotonates the UAG substrate, which initiates a nucleophilic attack on the PEP-Cys enzyme-substrate complex. Eliminating Cys115 with concomittant deprotonation of a general acid, thought to be Arg120.
Step 3. Inferred return step.
Chemical components: bimolecular nucleophilic addition, proton transfer, bimolecular nucleophilic substitution
References: (PMID:22378791); (PMID:8281938); (PMID:8664284); (PMID:11327813); (PMID:11027147); (PMID:9890910); (PMID:9485407); (PMID:8805592)

Catalytic residues:
- Asn23 (Asn23 in PDB 1dlg chain B, CATH 3.65.10.10): electrostatic stabiliser, hydrogen bond donor
- Cys115 (Ser115 in PDB 1dlg chain B, CATH 3.65.10.10): activator, hydrogen bond acceptor, hydrogen bond donor, nucleofuge, nucleophile, proton acceptor, proton donor, proton relay
- Asp305 (Asp305 in PDB 1dlg chain B, CATH 3.65.10.10): activator, hydrogen bond acceptor, hydrogen bond donor, proton acceptor, proton donor
- Arg397 (Arg397 in PDB 1dlg chain B, CATH 3.65.10.10): electrostatic stabiliser, hydrogen bond donor, proton acceptor, proton donor
- Lys22 (Lys22 in PDB 1dlg chain B, CATH 3.65.10.10): electrostatic stabiliser, hydrogen bond donor, proton acceptor, proton donor
- Arg120 (Arg120 in PDB 1dlg chain B, CATH 3.65.10.10): electrostatic stabiliser, proton acceptor, proton donor

The enzyme is UDP-N-acetylglucosamine enolpyruvyl transferase (EC 2.5.1.7), M-CSA entry 369. Reference protein: murA (P33038) of Enterobacter cloacae subsp. cloacae (strain ATCC 13047 / DSM 30054 / NBRC 13535 / NCTC 10005 / WDCM 00083 / NCDC 279-56).
UDP-N-acetylglucosamine 1-carboxyvinyltransferase or UDP-N-acetylglucosamine enolpyruvyl transferase (EPT) is a key enzyme in the biosynthesis of peptidoglycan, a major component of the bacterial cell wall. The enzyme is involved in the first step of peptidoglycan biosynthesis, it catalyses the the enolpyruvyl transfer from phosphoenolpyruvate (PEP) to a second substrate. Historically, the pathway of peptidogycan biosynthesis has been an important target for antibacterial agents, such as the beta-lactams. EPT is of particular interest because it is inhibited by the naturally occurring antibiotic fosfomycin.
